Curated chemical-gene interactions, Comparative Toxicogenomics Database
Organism: Rodentia

Interactions in context:
- the compound inhibits the reaction [lead acetate results in decreased expression of CP protein] (PMID 24148954)
- the compound inhibits the reaction [lead acetate results in decreased activity of SOD1 protein] (PMID 24148954)

Effects on cell and tissue processes:
- the compound inhibits the reaction [Chlordan results in increased protein kinase C activity], in Brain (PMID 2706741)
- the compound inhibits the reaction [Tetradecanoylphorbol Acetate results in increased protein kinase C activity], in Brain (PMID 2706741)

Compound: Quercetin (MeSH D011794)
